Organism: multiple species (generic pathway)

Steps (the source gives no order; links and order are inferred where one step's product is used by another):

Step 1. Heterodimer association
Equation: SNARE Complex + Ca2+ [axon terminus] => Complex (SNARE Complex/Ca2+)
Where:
  Complex (SNARE Complex/Ca2+) = complex of Ca2+, SNARE Complex {active}
Leads to: step 2

Step 2. Transport
Equation: Glutamate => Glutamate
Positive regulators: Complex (SNARE Complex/Ca2+)
Leads to: step 3

Step 3. Heterodimer association
Equation: Glutamate + mGluR [axon terminus] => mGluR G protein complex [axon terminus]
Where:
  mGluR: family of Homo sapiens GRM1, GRM5; Canis lupus familiaris GRM5; Gallus gallus GRM5; Macaca mulatta GRM1, GRM5; Mus musculus Grm5, Grm1; Pan troglodytes GRM1; Rattus norvegicus Grm5, Grm1
  mGluR G protein complex = complex of mGluR, GDP, Glutamate, G protein
Leads to: step 4

Step 4. Dissociation
Equation: mGluR G protein complex + GTP => G protein GTP complex + GDP + mGluR
Compartment: axon terminus
Where:
  G protein GTP complex = complex of GTP, G protein {active}
Leads to: step 3, step 5

Step 5. State transition
Equation: PLC => PLC {active}
Compartment: axon terminus
Catalyst: G protein GTP complex
Where:
  PLC: family of Homo sapiens PLCB3, PLCB1, PLCB2; Bos taurus PLCB1; Canis lupus familiaris PLCB3, PLCB1, PLCB2; Macaca mulatta PLCB2, PLCB1, PLCB3; Monodelphis domestica PLCB1; Mus musculus Plcb1, Plcb3, Plcb2; Pan troglodytes PLCB2, PLCB1, PLCB3; Rattus norvegicus Plcb1, Plcb2, Plcb3
Leads to: step 6

Step 6. Known transition omitted
Equation: s94 => 2-AG
Compartment: axon terminus
Regulated by: PLC {active}
Leads to: step 7

Step 7. Transport
Equation: 2-AG [axon terminus] => 2-AG
Leads to: step 8

Step 8. Heterodimer association
Equation: CB1 [axon terminus] + 2-AG => CB1/2AG complex [axon terminus]
Where:
  CB1: family of Homo sapiens CNR1; Macaca mulatta CNR1; Mus musculus Cnr1; Pan troglodytes CNR1; Rattus norvegicus Cnr1
  CB1/2AG complex = complex of endocannabinoid, Galpha, Ggamma, CB1, Gbeta
  Galpha: family of Homo sapiens GNAO1, GNAI1, GNAI3; Bos taurus GNAI1; Danio rerio gnaia, gnai1, gnai3; Gallus gallus GNAI1; Macaca mulatta GNAO1, GNAI3; Monodelphis domestica GNAI1; Mus musculus Gnai1, Gnao1, Gnai3; Pan troglodytes GNAI3, GNAO1; Rattus norvegicus Gnai3, Gnao1
  Ggamma: family of Homo sapiens GNG8, GNG5, GNG4, GNGT2, GNG7, GNG3, GNG11; Bos taurus GNG11, GNG8, GNG7, GNGT2, GNG4, GNG3, GNG5; Canis lupus familiaris GNG3, A0A8I3PWP4, GNG8; Gallus gallus GNG5; Macaca mulatta GNG7, GNG5, GNG4; Monodelphis domestica GNG3, GNG8, GNG4, A0A5F8GE23; Mus musculus Gng3, Gng7, Gngt2, Gng5, Gng8, Gng11, Gng10, Gng4; Ornithorhynchus anatinus GNG5, GNG7, GNG4; Pan troglodytes GNG11, GNG3, GNG5, GNG4; Rattus norvegicus Gng11, Gng3, Gng7, Gng5, Gng8; Xenopus tropicalis gng3
  Gbeta: family of Homo sapiens GNB1, GNB2, GNB3, GNB4; Bos taurus GNB2, GNB3, GNB4, GNB1; Canis lupus familiaris GNB1, GNB4; Danio rerio gnb1a, gnb1b, gnb4a; Gallus gallus GNB4; Macaca mulatta GNB3, GNB4, GNB1; Monodelphis domestica GNB1, GNB3, GNB4; Mus musculus Gnb1, Gnb2, Gnb3; Ornithorhynchus anatinus GNB4, GNB1; Pan troglodytes GNB2, GNB3, GNB4; Rattus norvegicus Gnb1, Gnb2, Gnb3
Leads to: step 12

Step 9. Known transition omitted
Equation: s95 => anandamide
Compartment: axon terminus
Regulated by: Ca2+
Leads to: step 10

Step 10. Transport
Equation: anandamide [axon terminus] => anandamide
Leads to: step 17, step 19, step 11

Step 11. Heterodimer association
Equation: CB1 [axon terminus] + anandamide => CB1/2AG complex [axon terminus]
Leads to: step 12

Step 12. Dissociation
Equation: CB1/2AG complex => Galpha + Gbetagamma complex
Compartment: axon terminus
Where:
  Gbetagamma complex = complex of Gbeta, Ggamma
Leads to: step 13, step 14, step 15

Step 13. State transition
Equation: Galpha => Galpha
Compartment: axon terminus
Leads to: step 14

Step 14. Heterodimer association
Equation: Galpha + Gbetagamma complex => CB1/2AG complex
Compartment: axon terminus
Leads to: step 12

Step 15. State transition
Equation: Ca2+ channel => Ca2+ channel {active}
Compartment: axon terminus
Inhibited by: Gbetagamma complex
Where:
  Ca2+ channel: family of Homo sapiens CACNA1B, CACNA1A, CACNA1G; Bos taurus CACNA1A, CACNA1B, CACNA1G; Macaca mulatta CACNA1G; Mus musculus Cacna1g, Cacna1b, Cacna1a; Rattus norvegicus Cacna1g, Cacna1b
Leads to: step 16

Step 16. Transport
Equation: Ca2+ => Ca2+ [axon terminus]
Positive regulators: Ca2+ channel {active} [axon terminus]

Step 17. Transport
Equation: anandamide => anandamide
Leads to: step 18

Step 18. State transition
Equation: anandamide => (degraded)

Step 19. Transport
Equation: anandamide => anandamide [axon terminus]
Leads to: step 20

Step 20. State transition
Equation: anandamide => (degraded)
Compartment: axon terminus

Step 21. Transport
Equation: GABA => GABA
Positive regulators: SNARE Complex {active}
Leads to: GABA-B receptor II pathway

Step 22. State transition
Equation: Ca2+ channel => Ca2+ channel {active}
Compartment: axon terminus
Leads to: step 23

Step 23. Transport
Equation: Ca2+ => Ca2+ [axon terminus]
Positive regulators: Ca2+ channel {active} [axon terminus]

Step 24. Heterodimer association
Equation: SNARE Complex + Ca2+ [axon terminus] => Complex (SNARE Complex/Ca2+)

Members (23): CACNA1A, CACNA1B, CACNA1G, CNR1, GNAI1, GNAI3, GNAO1, GNB1, GNB2, GNB3, GNB4, GNG11, GNG3, GNG4, GNG5, GNG7, GNG8, GNGT2, GRM1, GRM5, PLCB1, PLCB2, PLCB3

Name of the pathway: Endogenous_cannabinoid_signaling
PANTHER Pathway P05730

Outcomes:
- Depolarization: positive regulators: Ca2+
- GABA-B receptor II pathway: positive regulators: GABA

No pathway definition
Medline=15936806
Medline=12843414
Medline=15525797
PMID: 12843414
PMID: 15525797
PMID: 15936806